AMER1 (Homo sapiens): relations recorded in Comparative Toxicogenomics Database
Gene-to-gene relations here were derived automatically, often by joining two papers through a shared chemical. They need not mean that one gene acts on the other.

AMER1 has its state changed by CXCL8 [PMID 25435355, 28238931]; HSPA1A [PMID 25435355, 31730894].
AMER1 is affected by 17beta-estradiol [PMID 23019147, 31614463]; Aflatoxin B2 alpha [PMID 30157460]; N(alpha)-methyl-L-tryptophan [PMID 31054353]; aflatoxin B1 [PMID 27153756]; antimycin A [PMID 33512557]; aristolochic acid A [PMID 33212167]; azoxystrobin [PMID 33512557]; benzo[a]pyrene [PMID 25435355, 27901495]; benzo[e]pyrene [PMID 30157460]; caffeine [PMID 35688186]; cisplatin [PMID 27392435, 27594783]; copper(II) sulfate [PMID 19549813]; deguelin [PMID 33512557]; diazinon [PMID 22964155]; dicrotophos [PMID 28302478]; entinostat [PMID 27188386]; fenpyroximate [PMID 33512557]; leflunomide [PMID 28988120]; methapyrilene [PMID 30157460]; picoxystrobin [PMID 33512557]; pyrimidifen [PMID 33512557]; rotenone [PMID 33512557]; sodium arsenite [PMID 36586010]; tebufenpyrad [PMID 33512557]; urethane [PMID 28818685].